SENP5 (Homo sapiens): relations recorded in Comparative Toxicogenomics Database

SENP5 is affected by 17beta-estradiol [PMID 20106945]; Aflatoxin B2 alpha [PMID 30157460]; Delta(9)-tetrahydrocannabinol [PMID 29691375]; Resveratrol [PMID 23557933]; Zinc deficiency [PMID 18593933]; aflatoxin B1 [PMID 27153756, 30157460]; all-trans-retinoic acid [PMID 33167477]; benzo[a]pyrene [PMID 27901495, 30157460]; benzo[a]pyrene diol epoxide I [PMID 26238291]; benzo[e]pyrene [PMID 30157460]; caffeine [PMID 35688186]; copper(II) sulfate [PMID 19549813]; cyclosporin A [PMID 20106945]; doxorubicin [PMID 29803840]; methapyrilene [PMID 30157460]; methyl methanesulfonate [PMID 23649840]; methylmercury chloride [PMID 28001369]; phenobarbital [PMID 19159669]; quinolin-8-ol [PMID 21632981]; sunitinib [PMID 31533062]; trichostatin A [PMID 28542535]; valproic acid [PMID 29154799].